A KEGG ortholog group

Functional classification:
- KEGG Orthology (KO) > Brite Hierarchies > Protein families: metabolism > Protein phosphatases and associated proteins
- KEGG Orthology (KO) > Brite Hierarchies > Protein families: genetic information processing > Messenger RNA biogenesis
- KEGG Orthology (KO) > Brite Hierarchies > Protein families: genetic information processing > Spliceosome
- Protein phosphatases and associated proteins > Protein serine/threonine phosphatases > Phosphoprotein phosphatases (PPPs) > Protein phosphatase-1 > PP1-interacting proteins (PIPs)
- Messenger RNA biogenesis > Eukaryotic type > mRNA processing factors > 3' end processing > Negative regulators of mRNA 3' end processing
- Spliceosome > Other splicing related proteins > Spliceosome associated proteins (SAPs) > RNA binding proteins (RBPs)

Name of this ortholog: RNA-binding protein 26
KEGG ortholog K13192
Symbol: RBM26

Genes in model organisms:
- Homo sapiens (human): RBM26
- Mus musculus (house mouse): Rbm26
- Drosophila melanogaster (fruit fly): swm
- Caenorhabditis elegans (nematode): rbm-26
- Arabidopsis thaliana (thale cress): AT3G27700
- Rattus norvegicus (rat): Rbm26
- Danio rerio (zebrafish): rbm26
- Oryza sativa japonica (Japanese rice): OsC3H27

References:
- Kavanagh SJ et al. A family of RS domain proteins with novel subcellular localization and trafficking. Nucleic Acids Res 33:1309-22 (2005) PMID:15741184
